Salmonella enterica serotype O:4 (B1) O antigen (cpd46152) in ModelSEED biochemistry

formula C127H209O58P2R, charge -2; SMILES *O[C@@H]1[C@@H](O[C@@H]2[C@@H](O)[C@@H](O)[C@H](O[C@H]3[C@@H](O)[C@@H](CO)O[C@H](O[C@@H]4[C@@H](O[C@@H]5[C@@H](O)[C@@H](O)[C@H](O[C@H]6[C@@H](O)[C@@H](CO)O[C@H](O[C@@H]7[C@@H](O[C@@H]8[C@@H](O)[C@@H](O)[C@H](O[C@H]9[C@@H](O)[C@@H](CO)O[C@H](OP(=O)([O-])OP(=O)([O-])OC/C=C(/C)CC/C=C(/C)CC/C=C(/C)CC/C=C(/C)CC/C=C(/C)CC/C=C(/C)CC/C=C(/C)CC/C=C(/C)CC/C=C(\C)CC/C=C(\C)CCC=C(C)C)[C@@H]9O)O[C@H]8C)O[C@H](CO)[C@@H](O)[C@@H]7O[C@H]7O[C@H](C)[C@H](O)C[C@H]7O)[C@@H]6O)O[C@H]5C)O[C@H](CO)[C@@H](O)[C@@H]4O[C@H]4O[C@H](C)[C@H](O)C[C@H]4O)[C@@H]3O)O[C@H]2C)O[C@H](CO)[C@@H](O)[C@@H]1O[C@H]1O[C@H](C)[C@H](O)C[C@H]1O

Synonyms: Salmonella enterica group B1 O antigen; alpha(1->2){[alpha-Abe-(1->3)]-alpha-D-Man-(1->4)-alpha-L-Rha-(1->3)-alpha-D-Gal}-PP-Und; alpha(1->2){[alpha-D-abequopyranosyl-(1->3)]-alpha-D-mannopyranosyl-(1->4)-alpha-L-rhamnopyranosyl-(1->3)-alpha-D-galactopyranosyl}-diphospholipid

MetaCyc CPD-24006

Formed in:
- 2 D-Abequosyl-D-mannosyl-rhamnosyl-D-galactose-1-diphospholipid <=> H+ + Bactoprenyl diphosphate + Salmonella enterica serotype O:4 (B1) O antigen (rxn60356)
Consumed in:
- core oligosaccharide-lipid A (Salmonella typhimurium) + Salmonella enterica serotype O:4 (B1) O antigen <=> H+ + Bactoprenyl diphosphate + Salmonella LT2 LPS (rxn59250)